Curated chemical-gene interactions, Comparative Toxicogenomics Database
Organism: Homo sapiens

The compound results in increased expression of mRNA:
- NQO1 (PMID 21464939)

Compound: chuangxiong extract (MeSH C101574)
